Ortholog: chlorophyllide a oxygenase
KEGG ortholog K13600
Symbol: CAO
EC: 1.14.13.122

Reactions catalysed:
  Chlorophyllide + Oxygen + NADPH + H+ <=> 7(1)-Hydroxychlorophyllide a + H2O + NADP+ (R08203)
  7(1)-Hydroxychlorophyllide a + Oxygen + NADPH + H+ <=> Chlorophyllide b + 2 H2O + NADP+ (R08204)
  Chlorophyllide + 2 Oxygen + 2 NADPH + 2 H+ <=> Chlorophyllide b + 3 H2O + 2 NADP+ (R10080)

Pathways:
  Porphyrin metabolism (map00860)
  Metabolic pathways (map01100)
  Biosynthesis of secondary metabolites (map01110)

Functional classification:
  Enzymes > 1. Oxidoreductases > 1.14  Acting on paired donors, with incorporation or reduction of molecular oxygen > 1.14.13  With NADH or NADPH as one donor, and incorporation of one atom of oxygen into the other donor > 1.14.13.122  chlorophyllide-a oxygenase

Genes in model organisms:
  Arabidopsis thaliana (thale cress): CH1
  Oryza sativa japonica (Japanese rice): 4349430, CAO

Cross-references:
  GO: 0010277

References:
  Oster U et al. Cloning and functional expression of the gene encoding the key enzyme for chlorophyll b biosynthesis (CAO) from Arabidopsis thaliana. Plant J 21:305-10 (2000) doi:10.1046/j.1365-313x.2000.00672.x
